Complex: Voltage-gated potassium channel complex variant 1
Organism: Mus musculus
Complex Portal accession: CPX-3198
Also called: hERG complex; Kv11.1 complex; Ether-a-go-go-related gene potassium channel 1 complex
Assembly: Heterooctomer

Mediates the repolarizing IKr current in the cardiac action potential, conducting potassium (K+) ions out of the muscle cells of the cardiac myocyte. This current is critical in correctly timing the return to the resting state (repolarization) of the cell membrane during the cardiac action potential. In the nervous system, the complex is mainly involved in regulating spike-frequency adaptation and controlling resting potential, and abnormal expression is associated with the onset of schizophrenia. The complex also participates in cell proliferation and differentiation, regulating apoptosis, and is involved in regulating the secretory activity of pancreatic beta cells and chromaffin cells, as well as in regulating the contractility of smooth-muscle cells in the portal vein, the jejunum, and the epididymal duct, possibly by regulating the excitability of these cells.

Gene Ontology: delayed rectifier potassium channel activity (GO:0005251); inward rectifier potassium channel activity (GO:0005242); voltage-gated potassium channel complex (GO:0008076); potassium ion binding (GO:0030955); cellular potassium ion homeostasis (GO:0030007); regulation of potassium ion transmembrane transport (GO:1901379); regulation of ventricular cardiac muscle cell membrane repolarization (GO:0060307); regulation of membrane repolarization during action potential (GO:0098903); cardiac muscle cell action potential involved in contraction (GO:0086002); regulation of heart rate by cardiac conduction (GO:0086091); regulation of cardiac muscle cell action potential (GO:0098901); regulation of neuronal action potential (GO:0098908)

Components:
Kcnh2 (Voltage-gated inwardly rectifying potassium channel KCNH2, UniProt O35219), 4 copies
Kcne1 (Potassium voltage-gated channel subfamily E member 1, UniProt P23299), 4 copies

Ligands: potassium ion (K+) (CHEBI:29103 )
Evidence: biological system reconstruction evidence based on inference from background scientific knowledge used in manual assertion (ECO:0005547)